Organism: Homo sapiens

Regulation collected from pathway and interaction resources:
- Binding partners, no direction known: ARFGEF1 [HINT, IntAct; PMID 19020088, 22084092]; KANK1 [HINT, IntAct; PMID 19559006, 22084092, 26496610, 29183992]

Intercellular roles and location: intracellular

Target: KIF21A
Identifier: Q7Z4S6
Protein name: Kinesin-like protein KIF21A